Reaction: hydroxypropionate-hydroxybutylate cycle
KEGG reaction R13211

## Equation
4 ATP + 5 NADPH + 2 HCO3- + CoA + NAD+ + 4 H+ <=> 2 ADP + 2 AMP + 5 NADP+ + Acetyl-CoA + 2 Orthophosphate + 2 Diphosphate + NADH + H2O

## Compounds
H2O (C00001, H2O)
ATP (C00002, C10H16N5O13P3)
NAD+ (C00003, C21H28N7O14P2)
NADH (C00004, C21H29N7O14P2)
NADPH (C00005, C21H30N7O17P3)
NADP+ (C00006, C21H29N7O17P3)
ADP (C00008, C10H15N5O10P2)
Orthophosphate (C00009, H3PO4)
CoA (C00010, C21H36N7O16P3S)
Diphosphate (C00013, H4P2O7)
AMP (C00020, C10H14N5O7P)
Acetyl-CoA (C00024, C23H38N7O17P3S)
H+ (C00080, H)
HCO3- (C00288, HCO3)

## Comment
Brite
Overall reaction [br08210.html]
Carbon fixation
R13211
